# TNFSF13-TNFRSF13B/C signaling pathway
KEGG network element N01801, Homo sapiens
Type: Reference

## Definition
TNFSF13/13B -> TNFRSF13B/C -> TRAF2/3/5/6

## Steps
(1) TNFSF13/13B (TNFSF13, TNFSF13B) activates TNFRSF13B/C (TNFRSF13B, TNFRSF13C).
(2) TNFRSF13B/C activates TRAF2/3/5/6 (TRAF2, TRAF3, TRAF5, TRAF6).

## Genes
TNFSF13; TNF superfamily member 13 (GeneID 8741)
TNFSF13B; TNF superfamily member 13b (GeneID 10673)
TNFRSF13B; TNF receptor superfamily member 13B (GeneID 23495)
TNFRSF13C; TNF receptor superfamily member 13C (GeneID 115650)
TRAF2; TNF receptor associated factor 2 (GeneID 7186)
TRAF3; TNF receptor associated factor 3 (GeneID 7187)
TRAF5; TNF receptor associated factor 5 (GeneID 7188)
TRAF6; TNF receptor associated factor 6 (GeneID 7189)

## Network maps
TNF signaling (nt06516)

## References
Wei F et al. The role of BAFF in the progression of rheumatoid arthritis. Cytokine 76:537-544 (2015) doi:10.1016/j.cyto.2015.07.014
Guldenpfennig C et al. NF-kB's contribution to B cell fate decisions. Front Immunol 14:1214095 (2023) doi:10.3389/fimmu.2023.1214095
